Increase, Oxidative Stress leads to Activated Wnt/Frizzled pathway
Key event relationship 3283, AOP-Wiki
Upstream event: Increase, Oxidative Stress
Downstream event: Activated Wnt/Frizzled pathway

Part of:
- The AOP framework on ROS-mediated oxidative stress induced vascular disrupting effects (AOP 511)